MNXR198949: Dimethyl sulfoxide reductase (Menaquinol 8)

Reaction: Menaquinol 8 + dimethyl sulfoxide = MK-8 + dimethyl sulfide + H2O
Mass and charge balanced.
Compounds:
- Menaquinol 8 (MNXM1368769; biggM:mql8), C51H74O2, charge 0, SMILES CC(C)=CCCC(C)=CCCC(C)=CCCC(C)=CCCC(C)=CCCC(C)=CCCC(C)=CCCC(C)=CCC1=C(O)C2=C(C=CC=C2)C(O)=C1C
- dimethyl sulfoxide (MNXM745; chebi:28262), C2H6OS, charge 0, SMILES CS(C)=O
- MK-8 (MNXM1370053; chebi:205208), C51H72O2, charge 0, SMILES CC(C)=CCCC(C)=CCCC(C)=CCCC(C)=CCCC(C)=CCCC(C)=CCCC(C)=CCCC(C)=CCC1=C(C)C(=O)C2=C(C=CC=C2)C1=O
- dimethyl sulfide (MNXM444; chebi:17437), C2H6S, charge 0, SMILES CSC
- H2O (WATER; mnx:WATER), H2O, charge 0, SMILES [H]O[H]

The same reaction in each source database:
- BiGG DMSOR1 (Dimethyl sulfoxide reductase (Menaquinol 8)): Dimethyl sulfide + H2O H2O + Menaquinone 8 = Dimethyl sulfoxide + Menaquinol 8
